MNXR160972: Phospholipase A2 (16:1(9Z)/14:0) (phosphatidylethanolamine)

Reaction: Phosphatidylethanolamine(16:1(9Z)/14:0) (MNXM1093855) + H2O (WATER) = tetradecanoate (MNXM314) + a 1-acyl-sn-glycero-3-phosphoethanolamine (n-C16:1) (MNXM6601)
Not balanced or not checked.
Compounds:
- Phosphatidylethanolamine(16:1(9Z)/14:0) (MNXM1093855; biggM:pe1619Z140)
- H2O (WATER; mnx:WATER), H2O, charge 0, SMILES [H]O[H]
- tetradecanoate (MNXM314; chebi:30807), C14H27O2, charge -1, SMILES CCCCCCCCCCCCCC(=O)[O-]
- a 1-acyl-sn-glycero-3-phosphoethanolamine (n-C16:1) (MNXM6601; metacycM:CPD0-2151), C21H42NO7P, charge 0, SMILES CCCCCCCCC=CCCCCCC(=O)OC[C@@H](O)COP(=O)([O-])OCC[NH3+]

The same reaction in each source database:
- BiGG PLA2PE_HDE_MYRS_c (Phospholipase A2 (16:1(9Z)/14:0) (phosphatidylethanolamine)): H+ + Tetradecanoate (n-C14:0) + 1-Acyl-sn-glycero-3-phosphoethanolamine (n-C16:1) = H2O H2O + Phosphatidylethanolamine(16:1(9Z)/14:0)
